- Methylobacillus flagellatus (strain ATCC 51484 / DSM 6875 / VKM B-1610 / KT): rlmN (Q1H0U6; by sequence model)
- Methylobacterium radiotolerans (strain ATCC 27329 / DSM 1819 / JCM 2831 / NBRC 15690 / NCIMB 10815 / 0-1): rlmN (B1M1U6; by sequence model)
- Methylobacterium sp. (strain 4-46): rlmN (B0UQR1; by sequence model)
- Methylocella silvestris (strain DSM 15510 / CIP 108128 / LMG 27833 / NCIMB 13906 / BL2): rlmN (B8EIR0; by sequence model)
- Methylococcus capsulatus (strain ATCC 33009 / NCIMB 11132 / Bath): rlmN (Q603C0; by sequence model)
- Methylorubrum extorquens (strain PA1) (Methylobacterium extorquens): rlmN (A9W383; by sequence model)
- Methylorubrum populi (strain ATCC BAA-705 / NCIMB 13946 / BJ001) (Methylobacterium populi): rlmN (B1ZG98; by sequence model)
- Microcystis aeruginosa (strain NIES-843 / IAM M-2473): rlmN (B0JT33; by sequence model)
- Moorella thermoacetica (strain ATCC 39073 / JCM 9320): rlmN (Q2RK16; by sequence model)
- Mycobacterium bovis (strain ATCC BAA-935 / AF2122/97): rlmN (P0A645; by sequence model)
- Mycobacterium bovis (strain BCG / Pasteur 1173P2): rlmN (A1KMM4; by sequence model)
- Mycobacterium bovis (strain BCG / Tokyo 172 / ATCC 35737 / TMC 1019): rlmN (C1AFZ5; by sequence model)
- Mycobacterium marinum (strain ATCC BAA-535 / M): rlmN (B2HJP3; by sequence model)
- Mycobacterium sp. (strain JLS): rlmN (A3PXZ7; by sequence model)
- Mycobacterium sp. (strain KMS): rlmN (A1UEJ3; by sequence model)
- Mycobacterium sp. (strain MCS): rlmN (Q1BAG9; by sequence model)
- Mycobacterium tuberculosis (strain ATCC 25177 / H37Ra): rlmN (A5U6N5; by sequence model)
- Mycobacterium tuberculosis (strain ATCC 25618 / H37Rv): rlmN (P9WH15; by sequence model)
- Mycobacterium tuberculosis (strain CDC 1551 / Oshkosh): rlmN (P9WH14; by sequence model)
- Mycobacterium ulcerans (strain Agy99): rlmN (A0PQ89; by sequence model)
- Mycolicibacterium gilvum (strain PYR-GCK) (Mycobacterium gilvum (strain PYR-GCK)): rlmN (A4TC75; by sequence model)
- Mycolicibacterium paratuberculosis (strain ATCC BAA-968 / K-10) (Mycobacterium paratuberculosis): rlmN (Q73VR8; by sequence model)
- Mycolicibacterium smegmatis (strain ATCC 700084 / mc(2)155) (Mycobacterium smegmatis): rlmN (A0QVE4; by sequence model)
- Mycolicibacterium vanbaalenii (strain DSM 7251 / JCM 13017 / BCRC 16820 / KCTC 9966 / NRRL B-24157 / PYR-1) (Mycobacterium vanbaalenii): rlmN (A1T787; by sequence model)
- Myxococcus xanthus (strain DK1622): rlmN2 (Q1D6I6; by sequence model); rlmN1 (Q1DCU1; by sequence model)
- Natranaerobius thermophilus (strain ATCC BAA-1301 / DSM 18059 / JW/NM-WN-LF): rlmN (B2A2K6; by sequence model)
- Nautilia profundicola (strain ATCC BAA-1463 / DSM 18972 / AmH): rlmN (B9L721; by sequence model)
- Neisseria gonorrhoeae (strain ATCC 700825 / FA 1090): rlmN (Q5F911; by sequence model)
- Neisseria gonorrhoeae (strain NCCP11945): rlmN (B4RMG2; by sequence model)
- Neisseria meningitidis serogroup A / serotype 4A (strain DSM 15465 / Z2491): rlmN (A1ISB3; by sequence model)
- Neisseria meningitidis serogroup B (strain ATCC BAA-335 / MC58): rlmN (Q9JZ42; by sequence model)
- Neisseria meningitidis serogroup C (strain 053442): rlmN (A9LZN6; by sequence model)
- Neisseria meningitidis serogroup C / serotype 2a (strain ATCC 700532 / DSM 15464 / FAM18): rlmN (A1KUD6; by sequence model)
- Nitratidesulfovibrio vulgaris (strain ATCC 29579 / DSM 644 / CCUG 34227 / NCIMB 8303 / VKM B-1760 / Hildenborough) (Desulfovibrio vulgaris): rlmN (Q727F1; by sequence model)
- Nitratidesulfovibrio vulgaris (strain DP4) (Desulfovibrio vulgaris): rlmN (A1VAL8; by sequence model)
- Nitratidesulfovibrio vulgaris (strain DSM 19637 / Miyazaki F) (Desulfovibrio vulgaris): rlmN (B8DRU2; by sequence model)
- Nitratiruptor sp. (strain SB155-2): rlmN (A6Q115; by sequence model)
- Nitrobacter hamburgensis (strain DSM 10229 / NCIMB 13809 / X14): rlmN (Q1QHE3; by sequence model)
- Nitrobacter winogradskyi (strain ATCC 25391 / DSM 10237 / CIP 104748 / NCIMB 11846 / Nb-255): rlmN (Q3SNT2; by sequence model)
- Nitrosococcus oceani (strain ATCC 19707 / BCRC 17464 / JCM 30415 / NCIMB 11848 / C-107): rlmN (Q3JCN4; by sequence model)
- Nitrosomonas europaea (strain ATCC 19718 / CIP 103999 / KCTC 2705 / NBRC 14298): rlmN (Q82XV4; by sequence model)
- Nitrosomonas eutropha (strain DSM 101675 / C91 / Nm57): rlmN (Q0AE39; by sequence model)
- Nitrosospira multiformis (strain ATCC 25196 / NCIMB 11849 / C 71): rlmN (Q2Y6F3; by sequence model)
- Nocardia farcinica (strain IFM 10152): rlmN (Q5YS67; by sequence model)
- Nocardioides sp. (strain ATCC BAA-499 / JS614): rlmN (A1SLQ4; by sequence model)
- Nostoc punctiforme (strain ATCC 29133 / PCC 73102): rlmN (B2J6D0; by sequence model)
- Nostoc sp. (strain PCC 7120 / SAG 25.82 / UTEX 2576): rlmN (Q8YZV0; by sequence model)
- Novosphingobium aromaticivorans (strain ATCC 700278 / DSM 12444 / CCUG 56034 / CIP 105152 / NBRC 16084 / F199): rlmN (Q2G8E3; by sequence model)
- Oceanobacillus iheyensis (strain DSM 14371 / CIP 107618 / JCM 11309 / KCTC 3954 / HTE831): rlmN (Q8ELW7; by sequence model)
- Oleidesulfovibrio alaskensis (strain ATCC BAA-1058 / DSM 17464 / G20) (Desulfovibrio alaskensis): rlmN (Q30X35; by sequence model)
- Opitutus terrae (strain DSM 11246 / JCM 15787 / PB90-1): rlmN1 (B1ZQZ5; by sequence model); rlmN2 (B1ZVM5; by sequence model); rlmN3 (B2A0B9; by sequence model)
- Parabacteroides distasonis (strain ATCC 8503 / DSM 20701 / CIP 104284 / JCM 5825 / NCTC 11152): rlmN (A6L8G0; by sequence model)
- Paraburkholderia phymatum (strain DSM 17167 / CIP 108236 / LMG 21445 / STM815) (Burkholderia phymatum): rlmN (B2JIV3; by sequence model)
- Paraburkholderia phytofirmans (strain DSM 17436 / LMG 22146 / PsJN) (Burkholderia phytofirmans): rlmN (B2SXT2; by sequence model)
- Paraburkholderia xenovorans (strain LB400): rlmN (Q13X26; by sequence model)
- Paracidovorax citrulli (strain AAC00-1) (Acidovorax citrulli): rlmN (A1TM24; by sequence model)
- Paracoccus denitrificans (strain Pd 1222): rlmN (A1B4Z8; by sequence model)
- Parafrankia sp. (strain EAN1pec): rlmN (A8L6D8; by sequence model)
- Paramagnetospirillum magneticum (strain ATCC 700264 / AMB-1) (Magnetospirillum magneticum): rlmN (Q2W897; by sequence model)
- Parasynechococcus marenigrum (strain WH8102): rlmN (Q7U8K0; by sequence model)
- Parvibaculum lavamentivorans (strain DS-1 / DSM 13023 / NCIMB 13966): rlmN (A7HSW7; by sequence model)
- Pasteurella multocida (strain Pm70): rlmN (Q9CJJ8; by sequence model)
- Pectobacterium atrosepticum (strain SCRI 1043 / ATCC BAA-672) (Erwinia carotovora subsp. atroseptica): rlmN (Q6D273; by sequence model)
- Pelobacter propionicus (strain DSM 2379 / NBRC 103807 / OttBd1): rlmN (A1AL40; by sequence model)
- Pelodictyon phaeoclathratiforme (strain DSM 5477 / BU-1): rlmN (B4SA62; by sequence model)
- Pelotomaculum thermopropionicum (strain DSM 13744 / JCM 10971 / SI): rlmN (A5D1B6; by sequence model)
- Petrotoga mobilis (strain DSM 10674 / SJ95): rlmN (A9BIC0; by sequence model)
- Phenylobacterium zucineum (strain HLK1): rlmN (B4RCA4; by sequence model)
- Phocaeicola vulgatus (strain ATCC 8482 / DSM 1447 / JCM 5826 / CCUG 4940 / NBRC 14291 / NCTC 11154) (Bacteroides vulgatus): rlmN (A6L3I9; by sequence model)
- Photobacterium profundum (strain SS9): rlmN (Q6LU52; by sequence model)
- Photorhabdus laumondii subsp. laumondii (strain DSM 15139 / CIP 105565 / TT01) (Photorhabdus luminescens subsp. laumondii): rlmN (Q7N709; by sequence model)
- Picosynechococcus sp. (strain ATCC 27264 / PCC 7002 / PR-6) (Agmenellum quadruplicatum): rlmN (B1XQH8; by sequence model)
- Polaromonas naphthalenivorans (strain CJ2): rlmN (A1VNF1; by sequence model)
- Polaromonas sp. (strain JS666 / ATCC BAA-500): rlmN (Q12AB5; by sequence model)
- Polynucleobacter asymbioticus (strain DSM 18221 / CIP 109841 / QLW-P1DMWA-1) (Polynucleobacter necessarius subsp. asymbioticus): rlmN (A4SYE2; by sequence model)
- Porphyromonas gingivalis (strain ATCC 33277 / DSM 20709 / CIP 103683 / JCM 12257 / NCTC 11834 / 2561): rlmN (B2RMI0; by sequence model)
- Porphyromonas gingivalis (strain ATCC BAA-308 / W83): rlmN (Q7MTB0; by sequence model)
- Prochlorococcus marinus (strain AS9601): rlmN (A2BT57; by sequence model)
- Prochlorococcus marinus (strain MIT 9211): rlmN (A9BCH2; by sequence model)
- Prochlorococcus marinus (strain MIT 9215): rlmN (A8G6Y2; by sequence model)
- Prochlorococcus marinus (strain MIT 9301): rlmN (A3PEX0; by sequence model)
- Prochlorococcus marinus (strain MIT 9303): rlmN (A2C6T3; by sequence model)
- Prochlorococcus marinus (strain MIT 9312): rlmN (Q318R1; by sequence model)
- Prochlorococcus marinus (strain MIT 9313): rlmN (Q7V5P5; by sequence model)
- Prochlorococcus marinus (strain MIT 9515): rlmN (A2BYK7; by sequence model)
- Prochlorococcus marinus (strain NATL1A): rlmN (A2C4M8; by sequence model)
- Prochlorococcus marinus (strain NATL2A): rlmN (Q46J26; by sequence model)
- Prochlorococcus marinus (strain SARG / CCMP1375 / SS120): rlmN (Q7VA32; by sequence model)
- Prochlorococcus marinus subsp. pastoris (strain CCMP1986 / NIES-2087 / MED4): rlmN (Q7V010; by sequence model)
- Prosthecochloris aestuarii (strain DSM 271 / SK 413): rlmN (B4S808; by sequence model)
- Proteus mirabilis (strain HI4320): rlmN (B4EZT6; by sequence model)
- Protochlamydia amoebophila (strain UWE25): rlmN2 (Q6MDD0; by sequence model); rlmN1 (Q6MED6; by sequence model)
- Pseudoalteromonas atlantica (strain T6c / ATCC BAA-1087): rlmN (Q15R53; by sequence model)
- Pseudoalteromonas translucida (strain TAC 125): rlmN (Q3ID16; by sequence model)
- Pseudomonas aeruginosa (strain ATCC 15692 / DSM 22644 / CIP 104116 / JCM 14847 / LMG 12228 / 1C / PRS 101 / PAO1): rlmN (Q51385; by sequence model)
- Pseudomonas aeruginosa (strain UCBPP-PA14): rlmN (Q02RW0; by sequence model)
- Pseudomonas entomophila (strain DSM 28517 / CCUG 61470 / CECT 7985 / L48): rlmN (Q1IEI4; by sequence model)
- Pseudomonas fluorescens (strain ATCC BAA-477 / NRRL B-23932 / Pf-5): rlmN (Q4K6U6; by sequence model)
- Pseudomonas fluorescens (strain Pf0-1): rlmN (Q3K7B3; by sequence model)
- Pseudomonas fluorescens (strain SBW25): rlmN (C3K1L7; by sequence model)
- Pseudomonas paraeruginosa (strain DSM 24068 / PA7) (Pseudomonas aeruginosa (strain PA7)): rlmN (A6V0V7; by sequence model)
- Pseudomonas putida (strain ATCC 47054 / DSM 6125 / CFBP 8728 / NCIMB 11950 / KT2440): rlmN (Q88PK0; by sequence model)
- Pseudomonas putida (strain ATCC 700007 / DSM 6899 / JCM 31910 / BCRC 17059 / LMG 24140 / F1): rlmN (A5VYT2; by sequence model)
- Pseudomonas putida (strain GB-1): rlmN (B0KPI4; by sequence model)
- Pseudomonas putida (strain W619): rlmN (B1JDQ5; by sequence model)
- Pseudomonas savastanoi pv. phaseolicola (strain 1448A / Race 6) (Pseudomonas syringae pv. phaseolicola (strain 1448A / Race 6)): rlmN (Q48LZ7; by sequence model)
- Pseudomonas syringae pv. syringae (strain B728a): rlmN (Q4ZX26; by sequence model)
- Pseudomonas syringae pv. tomato (strain ATCC BAA-871 / DC3000): rlmN (Q886Z3; by sequence model)
- Pseudothermotoga lettingae (strain ATCC BAA-301 / DSM 14385 / NBRC 107922 / TMO) (Thermotoga lettingae): rlmN (A8F8C2; by sequence model)
- Psychrobacter arcticus (strain DSM 17307 / VKM B-2377 / 273-4): rlmN (Q4FTX0; by sequence model)
- Psychrobacter cryohalolentis (strain ATCC BAA-1226 / DSM 17306 / VKM B-2378 / K5): rlmN (Q1QD22; by sequence model)
- Psychrobacter sp. (strain PRwf-1): rlmN (A5WGQ4; by sequence model)
- Psychromonas ingrahamii (strain DSM 17664 / CCUG 51855 / 37): rlmN (A1SU36; by sequence model)
- Ralstonia nicotianae (strain ATCC BAA-1114 / GMI1000) (Ralstonia solanacearum): rlmN (Q8Y032; by sequence model)
- Ralstonia pickettii (strain 12J): rlmN (B2U9U6; by sequence model)
- Rhizobium etli (strain ATCC 51251 / DSM 11541 / JCM 21823 / NBRC 15573 / CFN 42): rlmN (Q2K3B1; by sequence model)
- Rhizobium etli (strain CIAT 652): rlmN (B3PQY8; by sequence model)
- Rhizobium johnstonii (strain DSM 114642 / LMG 32736 / 3841) (Rhizobium leguminosarum bv. viciae): rlmN (Q1MAN2; by sequence model)
- Rhizobium leguminosarum bv. trifolii (strain WSM2304): rlmN (B5ZTF1; by sequence model)
- Rhizobium meliloti (strain 1021) (Ensifer meliloti) (Sinorhizobium meliloti): rlmN (Q92L68; by sequence model)
- Rhizobium rhizogenes (strain K84 / ATCC BAA-868) (Agrobacterium radiobacter): rlmN (B9JCI9; by sequence model)
- Rhizorhabdus wittichii (strain DSM 6014 / CCUG 31198 / JCM 15750 / NBRC 105917 / EY 4224 / RW1) (Sphingomonas wittichii): rlmN (A5VAJ8; by sequence model)
- Rhodococcus erythropolis (strain PR4 / NBRC 100887): rlmN (C0ZY23; by sequence model)
- Rhodococcus jostii (strain RHA1): rlmN (Q0S277; by sequence model)
- Rhodococcus opacus (strain B4): rlmN (C1B2V0; by sequence model)
- Rhodopirellula baltica (strain DSM 10527 / NCIMB 13988 / SH1): rlmN (Q7UHU7; by sequence model)
- Rhodopseudomonas palustris (strain ATCC BAA-98 / CGA009): rlmN (Q6NCS3; by sequence model)
- Rhodopseudomonas palustris (strain BisA53): rlmN (Q07VN5; by sequence model)
- Rhodopseudomonas palustris (strain BisB18): rlmN (Q21DC2; by sequence model)
- Rhodopseudomonas palustris (strain BisB5): rlmN (Q13D92; by sequence model)
- Rhodopseudomonas palustris (strain HaA2): rlmN (Q2J405; by sequence model)
- Rhodopseudomonas palustris (strain TIE-1): rlmN (B3Q9D7; by sequence model)
- Rhodospirillum rubrum (strain ATCC 11170 / ATH 1.1.1 / DSM 467 / LMG 4362 / NCIMB 8255 / S1): rlmN (Q2RP22; by sequence model)
- Rippkaea orientalis (strain PCC 8801 / RF-1) (Cyanothece sp. (strain PCC 8801)): rlmN (B7K4N4; by sequence model)
- Roseiflexus castenholzii (strain DSM 13941 / HLO8): rlmN (A7NPY6; by sequence model)
- Roseiflexus sp. (strain RS-1): rlmN (A5UT23; by sequence model)
- Roseobacter denitrificans (strain ATCC 33942 / OCh 114) (Erythrobacter sp. (strain OCh 114)) (Roseobacter denitrificans): rlmN (Q16DM2; by sequence model)
- Rubrobacter xylanophilus (strain DSM 9941 / JCM 11954 / NBRC 16129 / PRD-1): rlmN (Q1AYW0; by sequence model)
- Ruegeria pomeroyi (strain ATCC 700808 / DSM 15171 / DSS-3) (Silicibacter pomeroyi): rlmN (Q5LN66; by sequence model)
- Ruegeria sp. (strain TM1040) (Silicibacter sp.): rlmN (Q1GC70; by sequence model)
- Ruminiclostridium cellulolyticum (strain ATCC 35319 / DSM 5812 / JCM 6584 / H10) (Clostridium cellulolyticum): rlmN (B8I259; by sequence model)
- Ruthia magnifica subsp. Calyptogena magnifica: rlmN (A1AW44; by sequence model)
- Saccharophagus degradans (strain 2-40 / ATCC 43961 / DSM 17024): rlmN (Q21KT6; by sequence model)
- Saccharopolyspora erythraea (strain ATCC 11635 / DSM 40517 / JCM 4748 / NBRC 13426 / NCIMB 8594 / NRRL 2338): rlmN (A4FMC5; by sequence model)
- Salinibacter ruber (strain DSM 13855 / M31): rlmN (Q2S0P9; by sequence model)
- Salinispora arenicola (strain CNS-205): rlmN (A8M6B6; by sequence model)
- Salinispora tropica (strain ATCC BAA-916 / DSM 44818 / JCM 13857 / NBRC 105044 / CNB-440): rlmN (A4X4J7; by sequence model)
- Salmonella agona (strain SL483): rlmN (B5F1A0; by sequence model)
- Salmonella arizonae (strain ATCC BAA-731 / CDC346-86 / RSK2980): rlmN (A9MHL3; by sequence model)
- Salmonella choleraesuis (strain SC-B67): rlmN (Q57LI4; by sequence model)
- Salmonella dublin (strain CT_02021853): rlmN (B5FR66; by sequence model)
- Salmonella enteritidis PT4 (strain P125109): rlmN (B5R584; by sequence model)
- Salmonella gallinarum (strain 287/91 / NCTC 13346): rlmN (B5RCZ4; by sequence model)
- Salmonella heidelberg (strain SL476): rlmN (B4TD95; by sequence model)
- Salmonella newport (strain SL254): rlmN (B4T0Q1; by sequence model)
- Salmonella paratyphi A (strain AKU_12601): rlmN (B5BAY3; by sequence model)
- Salmonella paratyphi A (strain ATCC 9150 / SARB42): rlmN (Q5PNI4; by sequence model)
- Salmonella paratyphi B (strain ATCC BAA-1250 / SPB7): rlmN (A9N1Z8; by sequence model)
- Salmonella paratyphi C (strain RKS4594): rlmN (C0PYM8; by sequence model)
- Salmonella schwarzengrund (strain CVM19633): rlmN (B4TR97; by sequence model)
- Salmonella typhi: rlmN (Q8Z4P2; by sequence model)
- Salmonella typhimurium (strain LT2 / SGSC1412 / ATCC 700720): rlmN (Q8ZN52; by sequence model)
- Serratia proteamaculans (strain 568): rlmN (A8GHW8; by sequence model)
- Shewanella amazonensis (strain ATCC BAA-1098 / SB2B): rlmN (A1S866; by sequence model)
- Shewanella baltica (strain OS155 / ATCC BAA-1091): rlmN (A3D6W2; by sequence model)
- Shewanella baltica (strain OS185): rlmN (A6WQQ0; by sequence model)
- Shewanella baltica (strain OS195): rlmN (A9KXL1; by sequence model)
- Shewanella baltica (strain OS223): rlmN (B8E9S4; by sequence model)
- Shewanella denitrificans (strain OS217 / ATCC BAA-1090 / DSM 15013): rlmN (Q12PT7; by sequence model)
- Shewanella frigidimarina (strain NCIMB 400): rlmN (Q085U9; by sequence model)
- Shewanella halifaxensis (strain HAW-EB4): rlmN (B0TLI1; by sequence model)
- Shewanella loihica (strain ATCC BAA-1088 / PV-4): rlmN (A3QCF9; by sequence model)
- Shewanella oneidensis (strain ATCC 700550 / JCM 31522 / CIP 106686 / LMG 19005 / NCIMB 14063 / MR-1): rlmN (Q8EC29; by sequence model)
- Shewanella pealeana (strain ATCC 700345 / ANG-SQ1): rlmN (A8H242; by sequence model)
- Shewanella putrefaciens (strain CN-32 / ATCC BAA-453): rlmN (A4Y8U3; by sequence model)
- Shewanella sediminis (strain HAW-EB3): rlmN (A8FT67; by sequence model)
- Shewanella sp. (strain ANA-3): rlmN (A0KUJ2; by sequence model)
- Shewanella sp. (strain MR-4): rlmN (Q0HKW2; by sequence model)
- Shewanella sp. (strain MR-7): rlmN (Q0HX60; by sequence model)
- Shewanella sp. (strain W3-18-1): rlmN (A1RHQ0; by sequence model)
- Shewanella woodyi (strain ATCC 51908 / MS32): rlmN (B1KKI9; by sequence model)
- Shigella boydii serotype 18 (strain CDC 3083-94 / BS512): rlmN (B2TXU2; by sequence model)
- Shigella boydii serotype 4 (strain Sb227): rlmN (Q31XX3; by sequence model)
- Shigella dysenteriae serotype 1 (strain Sd197): rlmN (Q32D45; by sequence model)
- Shigella flexneri: rlmN (Q83K42; by sequence model)
- Shigella flexneri serotype 5b (strain 8401): rlmN (Q0T202; by sequence model)
- Shigella sonnei (strain Ss046): rlmN (Q3YZ35; by sequence model)
- Shouchella clausii (strain KSM-K16) (Alkalihalobacillus clausii): rlmN (Q5WKB6; by sequence model)
- Sinorhizobium fredii (strain NBRC 101917 / NGR234): rlmN (C3MAJ1; by sequence model)
- Sinorhizobium medicae (strain WSM419) (Ensifer medicae): rlmN (A6UE14; by sequence model)
- Sodalis glossinidius (strain morsitans): rlmN (Q2NS37; by sequence model)
- Solibacter usitatus (strain Ellin6076): rlmN (Q01QF9; by sequence model)
- Solidesulfovibrio magneticus (strain ATCC 700980 / DSM 13731 / RS-1) (Desulfovibrio magneticus): rlmN (C4XTP4; by sequence model)
- Sorangium cellulosum (strain So ce56) (Polyangium cellulosum (strain So ce56)): rlmN (A9FFJ6; by sequence model)
- Sphingopyxis alaskensis (strain DSM 13593 / LMG 18877 / RB2256) (Sphingomonas alaskensis): rlmN (Q1GV98; by sequence model)
- Spiroplasma citri: rlmN (Q6XK03; by sequence model)
- Staphylococcus aureus (strain COL): rlmN (Q5HGL4; by sequence model)
- Staphylococcus aureus (strain JH1): rlmN (A6U137; by sequence model)
- Staphylococcus aureus (strain JH9): rlmN (A5ISA3; by sequence model)
- Staphylococcus aureus (strain MRSA252): rlmN (Q6GHL7; by sequence model)
- Staphylococcus aureus (strain MSSA476): rlmN (Q6G9Z5; by sequence model)
- Staphylococcus aureus (strain MW2): rlmN (Q8NX16; by sequence model)
- Staphylococcus aureus (strain Mu3 / ATCC 700698): rlmN (A7X1H8; by sequence model)
- Staphylococcus aureus (strain Mu50 / ATCC 700699): rlmN (Q99UQ0; by sequence model)
- Staphylococcus aureus (strain N315): rlmN (Q7A600; by sequence model)
- Staphylococcus aureus (strain NCTC 8325 / PS 47): rlmN (Q2FZ66; by sequence model)
- Staphylococcus aureus (strain USA300 / TCH1516): rlmN (A8Z3Q4; by sequence model)
- Staphylococcus aureus (strain USA300): rlmN (Q2FHM0; by sequence model)
- Staphylococcus aureus (strain bovine RF122 / ET3-1): rlmN (Q2YXJ8; by sequence model)
- Staphylococcus carnosus (strain TM300): rlmN (B9DPM7; by sequence model)
- Staphylococcus epidermidis (strain ATCC 12228 / FDA PCI 1200): rlmN (Q8CSW0; by sequence model)
- Staphylococcus epidermidis (strain ATCC 35984 / DSM 28319 / BCRC 17069 / CCUG 31568 / BM 3577 / RP62A): rlmN (Q5HPX3; by sequence model)
- Staphylococcus haemolyticus (strain JCSC1435): rlmN (Q4L5R9; by sequence model)
- Staphylococcus saprophyticus subsp. saprophyticus (strain ATCC 15305 / DSM 20229 / NCIMB 8711 / NCTC 7292 / S-41): rlmN (Q49WZ9; by sequence model)
- Stenotrophomonas maltophilia (strain K279a): rlmN (B2FNQ6; by sequence model)
- Stenotrophomonas maltophilia (strain R551-3): rlmN (B4SSW3; by sequence model)
- Streptococcus agalactiae serotype III (strain NEM316): rlmN (Q8E6Q7; by sequence model)
- Streptococcus agalactiae serotype Ia (strain ATCC 27591 / A909 / CDC SS700): rlmN (Q3K2R2; by sequence model)
- Streptococcus agalactiae serotype V (strain ATCC BAA-611 / 2603 V/R): rlmN (Q8E1A3; by sequence model)
- Streptococcus equi subsp. equi (strain 4047): rlmN (C0MBZ4; by sequence model)
- Streptococcus equi subsp. zooepidemicus (strain H70): rlmN (C0MD67; by sequence model)
- Streptococcus equi subsp. zooepidemicus (strain MGCS10565): rlmN (B4U1T1; by sequence model)
- Streptococcus gordonii (strain Challis / ATCC 35105 / BCRC 15272 / CH1 / DL1 / V288): rlmN (A8AVZ7; by sequence model)
- Streptococcus mutans serotype c (strain ATCC 700610 / UA159): rlmN (Q8DVG8; by sequence model)
- Streptococcus pneumoniae (strain 70585): rlmN (C1C6B0; by sequence model)
- Streptococcus pneumoniae (strain ATCC BAA-255 / R6): rlmN (Q8DQG7; by sequence model)
- Streptococcus pneumoniae (strain CGSP14): rlmN (B2INF0; by sequence model)
- Streptococcus pneumoniae (strain Hungary19A-6): rlmN (B1IAU3; by sequence model)
- Streptococcus pneumoniae (strain P1031): rlmN (C1CJL5; by sequence model)
- Streptococcus pneumoniae serotype 19F (strain G54): rlmN (B5E369; by sequence model)
- Streptococcus pneumoniae serotype 2 (strain D39 / NCTC 7466): rlmN (Q04LD5; by sequence model)
- Streptococcus pneumoniae serotype 4 (strain ATCC BAA-334 / TIGR4): rlmN (Q97RN5; by sequence model)
- Streptococcus pyogenes serotype M1: rlmN (Q99YU5; by sequence model)
- Streptococcus pyogenes serotype M12 (strain MGAS2096): rlmN (Q1JAS5; by sequence model)
- Streptococcus pyogenes serotype M12 (strain MGAS9429): rlmN (Q1JKX6; by sequence model)
- Streptococcus pyogenes serotype M18 (strain MGAS8232): rlmN (Q8P058; by sequence model)
- Streptococcus pyogenes serotype M2 (strain MGAS10270): rlmN (Q1JG02; by sequence model)
- Streptococcus pyogenes serotype M28 (strain MGAS6180): rlmN (Q48SK0; by sequence model)
- Streptococcus pyogenes serotype M3 (strain ATCC BAA-595 / MGAS315): rlmN (P0DF10; by sequence model)
- Streptococcus pyogenes serotype M3 (strain SSI-1): rlmN (P0DF11; by sequence model)
- Streptococcus pyogenes serotype M4 (strain MGAS10750): rlmN (Q1J5R7; by sequence model)
- Streptococcus pyogenes serotype M49 (strain NZ131): rlmN (B5XMB1; by sequence model)
- Streptococcus pyogenes serotype M5 (strain Manfredo): rlmN (A2RDK1; by sequence model)
- Streptococcus pyogenes serotype M6 (strain ATCC BAA-946 / MGAS10394): rlmN (Q5XAZ6; by sequence model)
- Streptococcus sanguinis (strain SK36): rlmN (A3CLL3; by sequence model)
- Streptococcus suis (strain 98HAH33): rlmN (A4W3A5; by sequence model)
- Streptococcus thermophilus (strain ATCC BAA-250 / LMG 18311): rlmN (Q5M2V3; by sequence model)
- Streptococcus thermophilus (strain ATCC BAA-491 / LMD-9): rlmN (Q03J17; by sequence model)
- Streptococcus thermophilus (strain CNRZ 1066): rlmN (Q5LY98; by sequence model)
- Streptococcus uberis (strain ATCC BAA-854 / 0140J): rlmN (B9DUW7; by sequence model)
- Streptomyces avermitilis (strain ATCC 31267 / DSM 46492 / JCM 5070 / NBRC 14893 / NCIMB 12804 / NRRL 8165 / MA-4680): rlmN (Q82JY3; by sequence model)
- Streptomyces coelicolor (strain ATCC BAA-471 / A3(2) / M145): rlmN (O86754; by sequence model)
- Streptomyces griseus subsp. griseus (strain JCM 4626 / CBS 651.72 / NBRC 13350 / KCC S-0626 / ISP 5235): rlmN (B1VYT2; by sequence model)
- Stutzerimonas stutzeri (strain A1501) (Pseudomonas stutzeri): rlmN (A4VNX4; by sequence model)
- Sulfurimonas denitrificans (strain ATCC 33889 / DSM 1251) (Thiomicrospira denitrificans (strain ATCC 33889 / DSM 1251)): rlmN (Q30NR4; by sequence model)
- Sulfurovum sp. (strain NBC37-1): rlmN (A6QCU6; by sequence model)
- Symbiobacterium thermophilum (strain DSM 24528 / JCM 14929 / IAM 14863 / T): rlmN (Q67PQ7; by sequence model)
- Synechococcus elongatus (strain ATCC 33912 / PCC 7942 / FACHB-805) (Anacystis nidulans R2): rlmN (Q31MD1; by sequence model)
- Synechococcus sp. (strain ATCC 27144 / PCC 6301 / SAUG 1402/1) (Anacystis nidulans): rlmN (Q5MZJ6; by sequence model)
- Synechococcus sp. (strain CC9311): rlmN (Q0I7M1; by sequence model)
- Synechococcus sp. (strain CC9605): rlmN (Q3AHX9; by sequence model)
- Synechococcus sp. (strain CC9902): rlmN (Q3AZA0; by sequence model)
- Synechococcus sp. (strain JA-2-3B'a(2-13)) (Cyanobacteria bacterium Yellowstone B-Prime): rlmN (Q2JMN2; by sequence model)
- Synechococcus sp. (strain JA-3-3Ab) (Cyanobacteria bacterium Yellowstone A-Prime): rlmN (Q2JRQ8; by sequence model)
- Synechococcus sp. (strain RCC307): rlmN (A5GVE8; by sequence model)
- Synechococcus sp. (strain WH7803): rlmN (A5GNG9; by sequence model)
- Synechocystis sp. (strain ATCC 27184 / PCC 6803 / Kazusa): rlmN (Q55880; by sequence model)
- Syntrophobacter fumaroxidans (strain DSM 10017 / MPOB): rlmN (A0LQM1; by sequence model)
- Syntrophomonas wolfei subsp. wolfei (strain DSM 2245B / Goettingen): rlmN (Q0AXL8; by sequence model)
- Syntrophotalea carbinolica (strain DSM 2380 / NBRC 103641 / GraBd1) (Pelobacter carbinolicus): rlmN (Q3A2Z4; by sequence model)
- Syntrophus aciditrophicus (strain SB): rlmN (Q2LUM5; by sequence model)
- Thermoanaerobacter pseudethanolicus (strain ATCC 33223 / 39E) (Clostridium thermohydrosulfuricum): rlmN (B0KA06; by sequence model)
- Thermoanaerobacter sp. (strain X514): rlmN (B0K1Y9; by sequence model)
- Thermobifida fusca (strain YX): rlmN (Q47S46; by sequence model)
- Thermosipho melanesiensis (strain DSM 12029 / CIP 104789 / BI429): rlmN (A6LN47; by sequence model)
- Thermosynechococcus vestitus (strain NIES-2133 / IAM M-273 / BP-1): rlmN (Q8DG98; by sequence model)
- Thermotoga maritima (strain ATCC 43589 / DSM 3109 / JCM 10099 / NBRC 100826 / MSB8): rlmN (Q9X240; by sequence model)
- Thermotoga neapolitana (strain ATCC 49049 / DSM 4359 / NBRC 107923 / NS-E): rlmN (B9K7Z6; by sequence model)
- Thermotoga petrophila (strain ATCC BAA-488 / DSM 13995 / JCM 10881 / RKU-1): rlmN (A5ILF6; by sequence model)
- Thermotoga sp. (strain RQ2): rlmN (B1LAW7; by sequence model)
- Thermus thermophilus (strain ATCC 27634 / DSM 579 / HB8): rlmN (Q5SGZ3; by sequence model)
- Thermus thermophilus (strain ATCC BAA-163 / DSM 7039 / HB27): rlmN (Q72HC1; by sequence model)
- Thiobacillus denitrificans (strain ATCC 25259 / T1): rlmN (Q3SL73; by sequence model)
- Tolumonas auensis (strain DSM 9187 / NBRC 110442 / TA 4): rlmN (C4LC34; by sequence model)
- Treponema denticola (strain ATCC 35405 / DSM 14222 / CIP 103919 / JCM 8153 / KCTC 15104): rlmN (Q73KZ3; by sequence model)
- Treponema pallidum (strain DSM 117211 / Nichols): rlmN (O83107; by sequence model)
- Treponema pallidum subsp. pallidum (strain SS14): rlmN (B2S216; by sequence model)
- Trichodesmium erythraeum (strain IMS101): rlmN (Q110I1; by sequence model)
- Trichormus variabilis (strain ATCC 29413 / PCC 7937) (Anabaena variabilis): rlmN (Q3M9B9; by sequence model)
- Verminephrobacter eiseniae (strain EF01-2): rlmN (A1WE19; by sequence model)
- Vesicomyosocius okutanii subsp. Calyptogena okutanii (strain HA): rlmN (A5CX33; by sequence model)
- Vibrio atlanticus (strain LGP32) (Vibrio splendidus (strain Mel32)): rlmN (B7VJT5; by sequence model)
- Vibrio campbellii (strain ATCC BAA-1116): rlmN (A7MU39; by sequence model)
- Vibrio cholerae serotype O1 (strain ATCC 39315 / El Tor Inaba N16961): rlmN (Q9KTX3; by sequence model)
- Vibrio cholerae serotype O1 (strain ATCC 39541 / Classical Ogawa 395 / O395): rlmN (A5F3F8; by sequence model)
- Vibrio cholerae serotype O1 (strain M66-2): rlmN (C3LT10; by sequence model)
- Vibrio parahaemolyticus serotype O3:K6 (strain RIMD 2210633): rlmN (Q87S19; by sequence model)
- Vibrio vulnificus (strain CMCP6): rlmN (Q8DEZ6; by sequence model)
- Vibrio vulnificus (strain YJ016): rlmN (Q7MNF3; by sequence model)
- Wigglesworthia glossinidia brevipalpis: rlmN (Q8D1Y5; by sequence model)
- Wolinella succinogenes (strain ATCC 29543 / DSM 1740 / CCUG 13145 / JCM 31913 / LMG 7466 / NCTC 11488 / FDC 602W) (Vibrio succinogenes): rlmN (Q7MSW1; by sequence model)
- Xanthobacter versatilis: rlmN (A7ICB3; by sequence model)
- Xanthomonas campestris pv. campestris (strain 8004): rlmN (Q4UUL5; by sequence model)
- Xanthomonas campestris pv. campestris (strain ATCC 33913 / DSM 3586 / NCPPB 528 / LMG 568 / P 25): rlmN (Q8P984; by sequence model)
- Xanthomonas campestris pv. campestris (strain B100): rlmN (B0RT51; by sequence model)
- Xanthomonas citri pv. citri (strain 306): rlmN (Q8PKZ1; by sequence model)
- Xanthomonas euvesicatoria pv. vesicatoria (strain 85-10) (Xanthomonas campestris pv. vesicatoria): rlmN (Q3BTW5; by sequence model)
- Xanthomonas oryzae pv. oryzae (strain KACC10331 / KXO85): rlmN (Q5GZT3; by sequence model)
- Xanthomonas oryzae pv. oryzae (strain MAFF 311018): rlmN (Q2P2T0; by sequence model)
- Xanthomonas oryzae pv. oryzae (strain PXO99A): rlmN1 (B2SMB3; by sequence model)
- Xylella fastidiosa (strain 9a5c): rlmN (Q9PG43; by sequence model)
- Xylella fastidiosa (strain M12): rlmN (B0U494; by sequence model)
- Xylella fastidiosa (strain M23): rlmN (B2I7V5; by sequence model)
- Xylella fastidiosa (strain Temecula1 / ATCC 700964): rlmN (Q87B36; by sequence model)
- Yersinia enterocolitica serotype O:8 / biotype 1B (strain NCTC 13174 / 8081): rlmN (A1JKR9; by sequence model)
- Yersinia pestis: rlmN (Q7CJM9; by sequence model)
- Yersinia pestis (strain Pestoides F): rlmN (A4TMU0; by sequence model)
- Yersinia pestis bv. Antiqua (strain Angola): rlmN (A9R805; by sequence model)
- Yersinia pestis bv. Antiqua (strain Antiqua): rlmN (Q1C5I5; by sequence model)
- Yersinia pestis bv. Antiqua (strain Nepal516): rlmN (Q1CK94; by sequence model)
- Yersinia pseudotuberculosis serotype I (strain IP32953): rlmN (Q667Z6; by sequence model)
- Yersinia pseudotuberculosis serotype IB (strain PB1/+): rlmN (B2K9Q3; by sequence model)
- Yersinia pseudotuberculosis serotype O:1b (strain IP 31758): rlmN (A7FFY6; by sequence model)
- Yersinia pseudotuberculosis serotype O:3 (strain YPIII): rlmN (B1JS02; by sequence model)
- Zymomonas mobilis subsp. mobilis (strain ATCC 31821 / ZM4 / CP4): rlmN (Q5NNQ4; by sequence model)

Literature: PMID:21368151, PMID:20184321, PMID:21415317, PMID:22891362, PMID:23088750, PMID:24806349, PMID:18025251, PMID:21527678, PMID:21916495

Enzyme classification: EC 2.1.1.192, 23S rRNA (adenine(2503)-C(2))-methyltransferase
Gene Ontology function: GO:0002935 tRNA (adenine(37)-C2)-methyltransferase activity
Cross-references: EcoCyc RXN-11586; MetaCyc RXN-11586
Rhea entry RHEA:43332. (part 2 of 2)
